Organism: Homo sapiens

Complexes listed under this subunit:
- GLUD1 x6, [this subunit] x2 [PDB; PDB:8w4j]

Subunit: KLHL22